Variant: EZH2 mutation
KEGG variant 2146v2, Homo sapiens
Type: Loss of function
Gene: EZH2  enhancer of zeste 2 polycomb repressive complex 2 subunit

## Variations
mutations; OmimVar: 601573

## Networks
Epigenetic regulation by Polycomb complexes (nt06523)

## Diseases
Weaver syndrome (H01751)

## References
Gibson WT et al. Mutations in EZH2 cause Weaver syndrome. Am J Hum Genet 90:110-8 (2012) PMID:22177091
